Reaction catalysed:
- (R)-S-adenosyl-L-methionine + H2O = adenosine + L-methionine + H(+)
Rhea reactions: (R)-S-adenosyl-L-methionine + H2O = adenosine + L-methionine + H(+) (RHEA:67240)

Swiss-Prot proteins (6 in 6 organisms):
- Methanocaldococcus jannaschii (strain ATCC 43067 / DSM 2661 / JAL-1 / JCM 10045 / NBRC 100440) (Methanococcus jannaschii): MJ1651 (Q59045)
- Pyrococcus horikoshii (strain ATCC 700860 / DSM 12428 / JCM 9974 / NBRC 100139 / OT-3): PH0463 (O58212)
- Salinispora arenicola (strain CNS-205): Sare_1364 (A8M783)
- Salinispora tropica (strain ATCC BAA-916 / DSM 44818 / JCM 13857 / NBRC 105044 / CNB-440): Strop_1405 (A4X4S2)
- Streptomyces sp: flA1 (W0W999)
- Thermus thermophilus (strain ATCC 27634 / DSM 579 / HB8): TTHA0338 (Q5SLF5)

This is EC 3.13.2.3, (R)-S-adenosyl-L-methionine hydrolase (adenosine-forming).
Other names: SAM hydroxide adenosyltransferase
Class: Hydrolases (EC 3.-.-.-) > Acting on carbon-sulfur bonds (EC 3.13.-.-) > Thioether and trialkylsulfonium hydrolases (EC 3.13.2.-)
Comments:
- The enzyme, found in bacteria and archaea, is involved in removing the (R) isomer of S-adenosyl-L-methionine from the cell.
- It catalyzes a nucleophilic attack of water at the C5' carbon of S-adenosyl-L-methionine to generate adenosine and L-methionine.
- Formerly EC 3.13.1.8.
